Doxorubicin (part 6 of 15)
Rattus norvegicus, Comparative Toxicogenomics Database, MeSH D004317

- U 0126 inhibits the reaction [Doxorubicin results in increased localization of MAPK3 protein modified form] (PMID 18775851)
- U 0126 inhibits the reaction [Doxorubicin results in increased phosphorylation of and results in increased activity of MAPK3 protein] (PMID 15843167)
- U 0126 inhibits the reaction [Doxorubicin results in increased phosphorylation of MAPK3 protein] (PMID 18775851)
- Phosphocreatine inhibits the reaction [Doxorubicin results in increased expression of MAPK7 mRNA] (PMID 37597758)
- Doxorubicin results in increased phosphorylation of and results in increased activity of MAPK8 protein (PMID 18346979)
- galangin inhibits the reaction [Doxorubicin results in increased phosphorylation of MAPK8 protein] (PMID 35843304)
- [Taurine binds to Zinc] inhibits the reaction [Doxorubicin results in increased expression of MAPK8 mRNA] (PMID 26335259)
- [Taurine binds to Zinc] inhibits the reaction [Doxorubicin results in increased phosphorylation of MAPK8 protein] (PMID 26335259)
- Taurine inhibits the reaction [Doxorubicin results in increased phosphorylation of MAPK8 protein] (PMID 26335259)
- Doxorubicin results in increased phosphorylation of and results in increased activity of MAPK9 protein (PMID 16687611)
- galangin inhibits the reaction [Doxorubicin results in increased phosphorylation of MAPK9 protein] (PMID 35843304)
- pifithrin inhibits the reaction [Doxorubicin results in increased phosphorylation of and results in increased activity of MAPK9 protein] (PMID 16687611)
- [Taurine binds to Zinc] inhibits the reaction [Doxorubicin results in increased phosphorylation of MAPK9 protein] (PMID 26335259)
- Taurine inhibits the reaction [Doxorubicin results in increased phosphorylation of MAPK9 protein] (PMID 26335259)
- corilagin inhibits the reaction [Doxorubicin results in increased expression of MB protein] (PMID 34369273)
- dehydroandrographolide inhibits the reaction [Doxorubicin results in decreased expression of MCOLN1 mRNA] (PMID 38964637)
- METTL14 protein promotes the reaction [Doxorubicin results in increased abundance of Lipid Peroxides] (PMID 34648132)
- Acetylcysteine inhibits the reaction [Doxorubicin results in decreased expression of MFN1 protein] (PMID 37499777)
- [Doxorubicin results in increased susceptibility to Melatonin] which results in increased expression of MFN1 protein (PMID 29966675)
- [Melatonin results in increased susceptibility to Doxorubicin] which results in increased expression of MFN1 protein (PMID 29966675)
- Acetylcysteine inhibits the reaction [Doxorubicin results in decreased expression of MFN2 protein] (PMID 37499777)
- Melatonin inhibits the reaction [Doxorubicin results in decreased expression of MFN2 protein] (PMID 29966675)
- Doxorubicin results in decreased expression of and results in decreased secretion of MIR122 mRNA (PMID 30682439)
- Acetylcysteine inhibits the reaction [Doxorubicin results in decreased expression of MIR143 mRNA] (PMID 37597758)
- Doxorubicin results in decreased expression of and results in decreased secretion of MIR143 mRNA (PMID 30682439)
- Phosphocreatine inhibits the reaction [Doxorubicin results in decreased expression of MIR143 mRNA] (PMID 37597758)
- hesperetin inhibits the reaction [Doxorubicin results in decreased expression of MIR150 mRNA] (PMID 34933056)
- hesperetin inhibits the reaction [Doxorubicin results in decreased expression of MIR181B2 mRNA] (PMID 34933056)
- MIR23A mRNA affects the reaction [Doxorubicin results in decreased expression of PPARGC1A mRNA] (PMID 30831132)
- MIR23A mRNA affects the reaction [Doxorubicin results in decreased expression of PPARGC1A protein] (PMID 30831132)
- empagliflozin inhibits the reaction [Doxorubicin results in increased expression of MIR34A mRNA] (PMID 39426736)
- MIR7-1 mRNA inhibits the reaction [Doxorubicin results in increased abundance of Lipid Peroxides] (PMID 34648132)
- MIR7-1 mRNA inhibits the reaction [Doxorubicin results in increased expression of TFRC mRNA] (PMID 34648132)
- MIR7-1 mRNA inhibits the reaction [Doxorubicin results in increased expression of TFRC protein] (PMID 34648132)
- TFRC protein inhibits the reaction [MIR7-1 mRNA inhibits the reaction [Doxorubicin results in increased abundance of Lipid Peroxides]] (PMID 34648132)
- Doxorubicin promotes the reaction [MIRLET7F-2 mRNA results in decreased expression of XPO1 mRNA] (PMID 31570982)
- Doxorubicin promotes the reaction [MIRLET7F-2 mRNA results in decreased expression of XPO1 protein] (PMID 31570982)
- MIRLET7F-2 mRNA affects the reaction [Doxorubicin results in decreased expression of XPO1 protein] (PMID 31570982)
- MIRLET7F-2 mRNA inhibits the reaction [NEAT1 mRNA inhibits the reaction [Doxorubicin results in decreased expression of XPO1 mRNA]] (PMID 31570982)
- MIRLET7F-2 mRNA inhibits the reaction [NEAT1 mRNA inhibits the reaction [Doxorubicin results in decreased expression of XPO1 protein]] (PMID 31570982)
- NEAT1 mRNA inhibits the reaction [Doxorubicin results in increased expression of MIRLET7F-2 mRNA] (PMID 31570982)
- Doxorubicin inhibits the reaction [9,10-Dimethyl-1,2-benzanthracene results in increased expression of MKI67 protein] (PMID 39214269)
- Doxorubicin promotes the reaction [1,2-Dihydroxybenzene-3,5-Disulfonic Acid Disodium Salt inhibits the reaction [9,10-Dimethyl-1,2-benzanthracene results in increased expression of MKI67 protein]] (PMID 39214269)
- galangin inhibits the reaction [Doxorubicin results in increased phosphorylation of MLKL protein] (PMID 35843304)
- GSK2795039 inhibits the reaction [Doxorubicin results in increased phosphorylation of MLKL protein] (PMID 36764612)
- 2-(2-amino-3-methoxyphenyl)-4H-1-benzopyran-4-one promotes the reaction [Doxorubicin results in increased activity of MMP2 protein] (PMID 16213474)
- 2-(2-amino-3-methoxyphenyl)-4H-1-benzopyran-4-one promotes the reaction [Doxorubicin results in increased expression of MMP2 mRNA] (PMID 16213474)
- Acetylcysteine inhibits the reaction [Doxorubicin results in increased expression of MMP2 mRNA] (PMID 16213474)
- benazepril inhibits the reaction [Doxorubicin results in decreased expression of MMP2 mRNA] (PMID 19357873)
- benazepril inhibits the reaction [Doxorubicin results in decreased expression of MMP2 protein] (PMID 19357873)
- Carvedilol inhibits the reaction [Doxorubicin results in increased expression of MMP2 mRNA] (PMID 16213474)
- celastrol inhibits the reaction [Doxorubicin results in increased expression of MMP2 mRNA] (PMID 30588110)
- celastrol inhibits the reaction [Doxorubicin results in increased expression of MMP2 protein] (PMID 30588110)
- coenzyme Q10 inhibits the reaction [Doxorubicin results in increased expression of MMP2 protein] (PMID 27087047)
- corvitin inhibits the reaction [Doxorubicin results in increased activity of MMP2 protein] (PMID 25816614)
- diphenyleneiodonium inhibits the reaction [Doxorubicin results in increased expression of MMP2 mRNA] (PMID 16213474)
- Ketoglutaric Acids inhibits the reaction [Doxorubicin results in increased activity of MMP2 protein] (PMID 25816614)
- Lisinopril inhibits the reaction [Doxorubicin results in increased expression of MMP2 protein] (PMID 20051877)
- pyrazolanthrone inhibits the reaction [Doxorubicin results in increased activity of MMP2 protein] (PMID 16213474)
- pyrazolanthrone inhibits the reaction [Doxorubicin results in increased expression of MMP2 mRNA] (PMID 16213474)
- Razoxane inhibits the reaction [Doxorubicin results in increased expression of MMP2 mRNA] (PMID 16213474, 19915844)
- Tretinoin inhibits the reaction [Doxorubicin results in decreased expression of MMP2 mRNA] (PMID 19357873)
- Tretinoin inhibits the reaction [Doxorubicin results in decreased expression of MMP2 protein] (PMID 19357873)
- Acetylcysteine inhibits the reaction [Doxorubicin results in increased expression of MMP9 mRNA] (PMID 16213474)
- benazepril inhibits the reaction [Doxorubicin results in decreased expression of MMP9 mRNA] (PMID 19357873)
- benazepril inhibits the reaction [Doxorubicin results in decreased expression of MMP9 protein] (PMID 19357873)
- Carvedilol inhibits the reaction [Doxorubicin results in increased expression of MMP9 mRNA] (PMID 16213474)
- celastrol inhibits the reaction [Doxorubicin results in increased expression of MMP9 mRNA] (PMID 30588110)
- celastrol inhibits the reaction [Doxorubicin results in increased expression of MMP9 protein] (PMID 30588110)
- coenzyme Q10 inhibits the reaction [Doxorubicin results in increased expression of MMP9 protein] (PMID 27087047)
- corvitin inhibits the reaction [Doxorubicin results in increased activity of MMP9 protein] (PMID 25816614)
- diphenyleneiodonium promotes the reaction [Doxorubicin results in increased expression of MMP9 mRNA] (PMID 16213474)
- Ketoglutaric Acids inhibits the reaction [Doxorubicin results in increased activity of MMP9 protein] (PMID 25816614)
- pyrazolanthrone promotes the reaction [Doxorubicin results in increased expression of MMP9 mRNA] (PMID 16213474)
- Razoxane inhibits the reaction [Doxorubicin results in increased expression of MMP9 mRNA] (PMID 16213474)
- SB 203580 inhibits the reaction [Doxorubicin results in increased activity of MMP9 protein] (PMID 16213474)
- SB 203580 inhibits the reaction [Doxorubicin results in increased expression of MMP9 mRNA] (PMID 16213474)
- SRT1720 inhibits the reaction [Doxorubicin results in increased expression of MMP9 protein] (PMID 37030624)
- Tretinoin inhibits the reaction [Doxorubicin results in decreased expression of MMP9 mRNA] (PMID 19357873)
- Tretinoin inhibits the reaction [Doxorubicin results in decreased expression of MMP9 protein] (PMID 19357873)
- caffeic acid phenethyl ester inhibits the reaction [Doxorubicin results in increased activity of MPO protein] (PMID 15369732)
- Luteolin inhibits the reaction [Doxorubicin results in increased activity of MPO protein] (PMID 33827303)
- Nicorandil inhibits the reaction [Doxorubicin results in increased expression of MPO protein] (PMID 31376360)
- Plant Extracts inhibits the reaction [Doxorubicin results in increased activity of MPO protein] (PMID 20146931)
- Propolis inhibits the reaction [Doxorubicin results in increased activity of MPO protein] (PMID 24593989)
- Quercetin inhibits the reaction [Doxorubicin results in increased expression of MPO protein] (PMID 29474904)
- Withanolides inhibits the reaction [Doxorubicin results in increased activity of MPO protein] (PMID 17520333)
- 4,6-dimorpholino-N-(4-nitrophenyl)-1,3,5-triazin-2-amine inhibits the reaction [dehydroandrographolide inhibits the reaction [Doxorubicin results in increased phosphorylation of MTOR protein]] (PMID 38964637)
- Canagliflozin inhibits the reaction [Doxorubicin results in increased phosphorylation of MTOR protein] (PMID 39631538)
- dehydroandrographolide inhibits the reaction [Doxorubicin results in increased phosphorylation of MTOR protein] (PMID 38964637)
- Glycyrrhizic Acid inhibits the reaction [Doxorubicin results in increased phosphorylation of MTOR protein] (PMID 32525084)
- hesperetin inhibits the reaction [Doxorubicin results in increased expression of MTOR mRNA] (PMID 34933056)
- hesperetin inhibits the reaction [Doxorubicin results in increased expression of MTOR protein] (PMID 34933056)
- MTOR protein promotes the reaction [NRG1 protein inhibits the reaction [Doxorubicin results in decreased expression of TNNI3 protein]] (PMID 19801490)
- MTOR protein promotes the reaction [NRG1 protein inhibits the reaction [Doxorubicin results in decreased expression of TNNT2 protein]] (PMID 19801490)
- NRG1 protein inhibits the reaction [Doxorubicin results in decreased phosphorylation of MTOR protein] (PMID 19801490)
- OTUD7B protein inhibits the reaction [Doxorubicin results in decreased phosphorylation of MTOR protein] (PMID 36639017)
- SC-66 compound inhibits the reaction [SIRT4 protein inhibits the reaction [Doxorubicin results in decreased phosphorylation of MTOR protein]] (PMID 35134463)
- Sirolimus inhibits the reaction [OTUD7B protein inhibits the reaction [Doxorubicin results in decreased phosphorylation of MTOR protein]] (PMID 36639017)
- Sirolimus inhibits the reaction [SIRT4 protein inhibits the reaction [Doxorubicin results in decreased phosphorylation of MTOR protein]] (PMID 35134463)
- SIRT4 protein inhibits the reaction [Doxorubicin results in decreased phosphorylation of MTOR protein] (PMID 35134463)
- anethole inhibits the reaction [Doxorubicin results in increased expression of MYD88 mRNA] (PMID 39029857)
- [Doxorubicin co-treated with Fungal Polysaccharides] results in decreased expression of MYD88 mRNA (PMID 27181935)
- Metformin inhibits the reaction [Doxorubicin results in decreased expression of MYH6 mRNA] (PMID 22666520)
- Metformin inhibits the reaction [Doxorubicin results in increased expression of MYH7 mRNA] (PMID 22666520)
- paeonol inhibits the reaction [Doxorubicin results in increased expression of MYH7 mRNA] (PMID 31307187)
- Razoxane inhibits the reaction [Doxorubicin results in increased expression of MYL1 mRNA] (PMID 19915844)
- paeonol affects the reaction [Doxorubicin results in decreased expression of MYOCD mRNA] (PMID 31307187)
- Fungal Polysaccharides inhibits the reaction [Doxorubicin results in increased expression of NBN mRNA] (PMID 27181935)
- Quercetin inhibits the reaction [Doxorubicin results in increased expression of NCF1 mRNA] (PMID 24902966)
- Doxorubicin results in decreased ubiquitination of and results in increased expression of NCOA4 protein (PMID 36195186)
- NEAT1 mRNA inhibits the reaction [Doxorubicin results in decreased expression of XPO1 mRNA] (PMID 31570982)
- NEAT1 mRNA inhibits the reaction [Doxorubicin results in decreased expression of XPO1 protein] (PMID 31570982)
- Quercetin inhibits the reaction [Doxorubicin results in increased expression of NES protein] (PMID 29474904)
- benzyloxycarbonyl-isoleucyl-glutamyl(O-tert-butyl)-alanyl-leucinal inhibits the reaction [Doxorubicin results in increased degradation of NFAT5 protein] (PMID 17105721)
- benzyloxycarbonylleucyl-leucyl-leucine aldehyde inhibits the reaction [Doxorubicin results in increased degradation of NFAT5 protein] (PMID 17105721)
- Doxorubicin results in increased degradation of and results in decreased expression of NFAT5 protein (PMID 17105721)
- 1,2-bis(2-aminophenoxy)ethane N,N,N',N'-tetraacetic acid acetoxymethyl ester inhibits the reaction [Doxorubicin affects the localization of NFATC3 protein] (PMID 15799720)
- Cyclosporine inhibits the reaction [Doxorubicin affects the localization of NFATC3 protein] (PMID 15799720)
- [diphenyleneiodonium co-treated with mitoquinol co-treated with mitoquinone] inhibits the reaction [Doxorubicin affects the localization of NFATC3 protein] (PMID 15799720)
- [Doxorubicin co-treated with Fungal Polysaccharides] results in decreased expression of NFATC3 mRNA (PMID 27181935)
- SOD2 protein inhibits the reaction [Doxorubicin affects the localization of NFATC3 protein] (PMID 15799720)
- Acetylcysteine inhibits the reaction [Doxorubicin results in decreased expression of NFE2L2 protein] (PMID 34358621)
- allyl isothiocyanate inhibits the reaction [Doxorubicin results in decreased expression of NFE2L2 protein] (PMID 34635025)
- Betaine inhibits the reaction [Doxorubicin results in increased expression of NFE2L2 mRNA] (PMID 37840533, 38651543)
- Betaine inhibits the reaction [Doxorubicin results in increased expression of NFE2L2 protein] (PMID 38651543)
- celastrol inhibits the reaction [Doxorubicin results in decreased expression of and affects the localization of and results in decreased activity of NFE2L2 protein] (PMID 30588110)
- celastrol inhibits the reaction [Doxorubicin results in decreased expression of NFE2L2 mRNA] (PMID 30588110)
- Chitosan analog inhibits the reaction [Doxorubicin affects the localization of NFE2L2 protein] (PMID 30928397)
- dapagliflozin inhibits the reaction [Doxorubicin results in decreased expression of NFE2L2 protein] (PMID 38997059)
- dioscin inhibits the reaction [Doxorubicin results in decreased expression of and affects the localization of NFE2L2 protein] (PMID 28082111)
- Doxorubicin results in decreased expression of and affects the localization of and results in decreased activity of NFE2L2 protein (PMID 30588110)
- Doxorubicin results in decreased expression of and affects the localization of NFE2L2 protein (PMID 28082111)
- [Doxorubicin results in increased expression of NFE2L2 protein] which results in increased expression of NQO1 mRNA (PMID 24211725)
- [Doxorubicin results in increased expression of NFE2L2 protein] which results in increased expression of UGT1A1 mRNA (PMID 24211725)
- galangin inhibits the reaction [Doxorubicin results in decreased expression of NFE2L2 protein] (PMID 35843304)
- geraniol promotes the reaction [Doxorubicin results in increased expression of NFE2L2 mRNA] (PMID 34343525)
- geraniol promotes the reaction [Doxorubicin results in increased expression of NFE2L2 protein] (PMID 34343525)
- Micafungin inhibits the reaction [Doxorubicin results in decreased expression of NFE2L2 protein] (PMID 39089415)
- Micafungin inhibits the reaction [Doxorubicin results in increased ubiquitination of NFE2L2 protein] (PMID 39089415)
- Nicorandil inhibits the reaction [Doxorubicin results in decreased expression of NFE2L2 protein] (PMID 31376360)
- NR1H4 protein affects the reaction [dioscin inhibits the reaction [Doxorubicin results in decreased expression of NFE2L2 protein]] (PMID 28082111)
- Phosphocreatine affects the reaction [Doxorubicin affects the expression of NFE2L2 protein] (PMID 39043266)
- Phosphocreatine inhibits the reaction [Doxorubicin results in decreased expression of NFE2L2 protein] (PMID 34358621, 37597758)
- puag-haad inhibits the reaction [Doxorubicin results in decreased expression of NFE2L2 protein] (PMID 38997059)
- pyrazolanthrone inhibits the reaction [Chitosan analog inhibits the reaction [Doxorubicin affects the localization of NFE2L2 protein]] (PMID 30928397)
- SB 203580 inhibits the reaction [Chitosan analog inhibits the reaction [Doxorubicin affects the localization of NFE2L2 protein]] (PMID 30928397)
- SIRT1 protein affects the reaction [Doxorubicin affects the localization of NFE2L2 protein] (PMID 37030624)
- thymoquinone inhibits the reaction [Doxorubicin results in decreased activity of NFE2L2 protein] (PMID 25268985)
- thymoquinone inhibits the reaction [Doxorubicin results in decreased expression of NFE2L2 mRNA] (PMID 25268985)
- Vitamin E inhibits the reaction [Doxorubicin results in decreased expression of NFE2L2 protein] (PMID 38997059)
- anethole inhibits the reaction [Doxorubicin results in increased expression of NFKB1 mRNA] (PMID 39029857)
- dapagliflozin inhibits the reaction [Doxorubicin results in increased expression of NFKB1 mRNA] (PMID 38997059)
- Doxorubicin results in increased expression of and results in increased activity of NFKB1 protein (PMID 15667795)
- Nicorandil inhibits the reaction [Doxorubicin results in increased expression of NFKB1 protein] (PMID 31376360)
- puag-haad inhibits the reaction [Doxorubicin results in increased expression of NFKB1 mRNA] (PMID 38997059)
- Vitamin E inhibits the reaction [Doxorubicin results in increased expression of NFKB1 mRNA] (PMID 38997059)
- celastrol inhibits the reaction [Doxorubicin results in increased expression of NFKBIA protein modified form] (PMID 30588110)
- Doxorubicin results in increased expression of and results in increased phosphorylation of NFKBIA protein (PMID 34343525)
- geraniol inhibits the reaction [Doxorubicin results in increased expression of and results in increased phosphorylation of NFKBIA protein] (PMID 34343525)
- citronellal inhibits the reaction [Doxorubicin results in increased expression of NHE1 protein] (PMID 34813134)
- Lithium Chloride inhibits the reaction [citronellal inhibits the reaction [Doxorubicin results in increased expression of NHE1 protein]] (PMID 34813134)
- Betaine inhibits the reaction [Doxorubicin results in increased expression of NLRP3 mRNA] (PMID 37840533, 38651543)
- empagliflozin inhibits the reaction [Doxorubicin results in increased expression of NLRP3 protein] (PMID 39426736)
- benzyloxycarbonylleucyl-leucyl-leucine aldehyde affects the reaction [Doxorubicin results in increased degradation of NOL3 protein] (PMID 19139834)
- Doxorubicin results in increased degradation of and results in decreased expression of NOL3 protein (PMID 19139834)
- lactacystin affects the reaction [Doxorubicin results in increased degradation of NOL3 protein] (PMID 19139834)
- NOL3 protein results in decreased susceptibility to Doxorubicin (PMID 19139834)
- Razoxane inhibits the reaction [Doxorubicin results in increased expression of NOL3 mRNA] (PMID 19915844)
- caryophyllene inhibits the reaction [Doxorubicin results in increased expression of NOS2 protein] (PMID 30836069)
- Curcumin inhibits the reaction [Doxorubicin results in increased expression of NOS2 protein] (PMID 29315967)
- [Doxorubicin co-treated with Fungal Polysaccharides] results in decreased expression of NOS2 mRNA (PMID 27181935)
- Drugs, Chinese Herbal inhibits the reaction [Doxorubicin results in increased expression of NOS2 protein] (PMID 17582587)
- Ellagic Acid inhibits the reaction [Doxorubicin results in increased expression of NOS2 protein] (PMID 28815802)
- erucic acid promotes the reaction [Doxorubicin results in increased expression of NOS2 protein] (PMID 30142312)
- galangin inhibits the reaction [Doxorubicin results in increased expression of NOS2 protein] (PMID 35843304)
- iodopravadoline inhibits the reaction [caryophyllene inhibits the reaction [Doxorubicin results in increased expression of NOS2 protein]] (PMID 30836069)
- Lisinopril inhibits the reaction [Doxorubicin results in increased expression of NOS2 mRNA] (PMID 20051877)
- N-benzyladriamycin-14-valerate inhibits the reaction [Doxorubicin results in increased expression of NOS2 protein] (PMID 20668052)
- oleuropein inhibits the reaction [Doxorubicin results in increased expression of NOS2 protein] (PMID 17223128)
- Quercetin inhibits the reaction [Doxorubicin results in increased expression of NOS2 protein] (PMID 25411067)
- Rosmarinic Acid inhibits the reaction [Doxorubicin results in increased expression of NOS2 protein] (PMID 28815802)
- erucic acid promotes the reaction [Doxorubicin results in increased expression of NOS3 protein] (PMID 30142312)
- Doxorubicin inhibits the reaction [9,10-Dimethyl-1,2-benzanthracene results in increased expression of NOTCH1 protein] (PMID 39214269)
- Doxorubicin promotes the reaction [1,2-Dihydroxybenzene-3,5-Disulfonic Acid Disodium Salt inhibits the reaction [9,10-Dimethyl-1,2-benzanthracene results in increased expression of NOTCH1 protein]] (PMID 39214269)
- paeonol affects the reaction [Doxorubicin results in decreased expression of NOTCH1 mRNA] (PMID 31307187)
- 2-(2-amino-3-methoxyphenyl)-4H-1-benzopyran-4-one promotes the reaction [Doxorubicin results in increased expression of NOX1 mRNA] (PMID 16213474)
- Acetylcysteine inhibits the reaction [Doxorubicin results in increased expression of NOX1 mRNA] (PMID 16213474)
- Carvedilol inhibits the reaction [Doxorubicin results in increased expression of NOX1 mRNA] (PMID 16213474)
- galangin inhibits the reaction [Doxorubicin results in increased expression of NOX1 protein] (PMID 35843304)
- pyrazolanthrone inhibits the reaction [Doxorubicin results in increased expression of NOX1 mRNA] (PMID 16213474)
- Quercetin inhibits the reaction [Doxorubicin results in increased expression of NOX1 mRNA] (PMID 24902966)
- Razoxane inhibits the reaction [Doxorubicin results in increased expression of NOX1 mRNA] (PMID 16213474)
- rhodioloside inhibits the reaction [Doxorubicin results in increased expression of NOX1 mRNA] (PMID 24072175)
- Doxorubicin promotes the reaction [RTKI cpd results in increased expression of NOX4 mRNA] (PMID 18371937)
- thymoquinone inhibits the reaction [Doxorubicin results in increased expression of NOX4 protein] (PMID 25268985)
- Lisinopril inhibits the reaction [Doxorubicin results in decreased phosphorylation of NPHS1 protein] (PMID 19293598)
- Lisinopril inhibits the reaction [Doxorubicin results in increased expression of NPHS1 protein] (PMID 16636307)
- morin inhibits the reaction [Doxorubicin affects the expression of NPHS1 protein] (PMID 31100273)
- Prednisone inhibits the reaction [Doxorubicin results in decreased phosphorylation of NPHS1 protein] (PMID 19293598)
- Prednisone inhibits the reaction [Doxorubicin results in increased expression of NPHS1 protein] (PMID 16636307)
- Tretinoin inhibits the reaction [Doxorubicin results in increased expression of NPHS1 protein] (PMID 16636307)
- wulingsan inhibits the reaction [Doxorubicin results in increased expression of NPHS1 mRNA] (PMID 18215452)
- wulingsan inhibits the reaction [Doxorubicin results in increased expression of NPHS1 protein] (PMID 18215452)
- Drugs, Chinese Herbal inhibits the reaction [Doxorubicin results in decreased expression of NPHS2 mRNA] (PMID 21354902)
- Lisinopril affects the reaction [Doxorubicin results in increased expression of NPHS2 mRNA] (PMID 16636307)
- Lisinopril affects the reaction [Doxorubicin results in increased expression of NPHS2 protein] (PMID 16636307)
- Prednisone inhibits the reaction [Doxorubicin results in increased expression of NPHS2 mRNA] (PMID 16636307)
- Tretinoin inhibits the reaction [Doxorubicin results in increased expression of NPHS2 mRNA] (PMID 16636307)
- NPPA protein promotes the reaction [Doxorubicin results in increased expression of PPIB mRNA] (PMID 8318687)
- Carvedilol inhibits the reaction [Doxorubicin results in increased expression of NPPB protein] (PMID 26036690)
- citronellal inhibits the reaction [Doxorubicin results in increased expression of NPPB protein] (PMID 34813134)
- corilagin inhibits the reaction [Doxorubicin results in increased expression of NPPB protein] (PMID 34369273)
- dehydroandrographolide inhibits the reaction [Doxorubicin results in increased expression of NPPB protein] (PMID 38964637)
- Doxorubicin inhibits the reaction [phenylhydrazine results in increased expression of NPPB mRNA] (PMID 22908232)
- Febuxostat inhibits the reaction [Doxorubicin results in increased expression of NPPB protein] (PMID 26036690)
- Lithium Chloride inhibits the reaction [citronellal inhibits the reaction [Doxorubicin results in increased expression of NPPB protein]] (PMID 34813134)
- Melatonin inhibits the reaction [Doxorubicin results in increased expression of NPPB protein] (PMID 35093381)
- plumbagin inhibits the reaction [Doxorubicin results in increased expression of NPPB protein] (PMID 32691977)
- sacubitril and valsartan sodium hydrate drug combination inhibits the reaction [Doxorubicin results in increased expression of NPPB protein alternative form] (PMID 35152301)
- Verteporfin inhibits the reaction [Melatonin inhibits the reaction [Doxorubicin results in increased expression of NPPB protein]] (PMID 35093381)
- YAP1 protein affects the reaction [Melatonin inhibits the reaction [Doxorubicin results in increased expression of NPPB protein]] (PMID 35093381)
- celastrol inhibits the reaction [Doxorubicin results in decreased expression of NQO1 mRNA] (PMID 30588110)
- celastrol inhibits the reaction [Doxorubicin results in decreased expression of NQO1 protein] (PMID 30588110)
- Chitosan analog inhibits the reaction [Doxorubicin results in decreased expression of NQO1 mRNA] (PMID 30928397)
- geraniol inhibits the reaction [Doxorubicin results in decreased expression of NQO1 protein] (PMID 34343525)
- Metformin inhibits the reaction [Doxorubicin results in decreased expression of NQO1 mRNA] (PMID 22666520)
- dioscin inhibits the reaction [Doxorubicin results in decreased expression of NR1H4 protein] (PMID 28082111)
- NR1H4 protein affects the reaction [dioscin inhibits the reaction [Doxorubicin results in increased expression of RELA protein]] (PMID 28082111)
- NR1H4 protein affects the reaction [dioscin inhibits the reaction [Doxorubicin results in increased expression of TNF mRNA]] (PMID 28082111)
- Doxorubicin inhibits the reaction [Fungal Polysaccharides results in increased expression of NR3C1 mRNA] (PMID 27181935)
- NRG1 protein affects the reaction [Doxorubicin results in increased degradation of TNNI3 protein] (PMID 19801490)
- NRG1 protein inhibits the reaction [Doxorubicin results in decreased expression of TNNI3 mRNA] (PMID 19801490)
- NRG1 protein inhibits the reaction [Doxorubicin results in decreased expression of TNNI3 protein] (PMID 19801490)
- NRG1 protein inhibits the reaction [Doxorubicin results in decreased expression of TNNT2 mRNA] (PMID 19801490)
- NRG1 protein inhibits the reaction [Doxorubicin results in decreased expression of TNNT2 protein] (PMID 19801490)
- NRG1 protein inhibits the reaction [Doxorubicin results in decreased phosphorylation of RPS6KB2 protein] (PMID 19801490)
- NRG1 protein inhibits the reaction [Doxorubicin results in decreased phosphorylation of RPS6 protein] (PMID 19801490)
- NRG1 protein inhibits the reaction [Doxorubicin results in increased ubiquitination of TNNI3 protein] (PMID 19801490)
- Acetylcysteine inhibits the reaction [Doxorubicin results in increased expression of OLR1 mRNA] (PMID 16055083)
- Acetylcysteine inhibits the reaction [Doxorubicin results in increased expression of OLR1 protein] (PMID 16055083)
- Carvedilol inhibits the reaction [Doxorubicin results in increased expression of OLR1 mRNA] (PMID 16055083)
